# The Atx1 Copper Ion Chaparone or Transport Protein (Atx1) Family (TC 9.B.462)

Transporter Classification Database family. Class 9: Incompletely Characterized Transport Systems; subclass 9.B: Putative transport proteins.

The Atx1 Copper Ion Chaparone or Transport Protein (Atx1) Family The proteins of this family are annotated in UniProt as being copper chaparone proteins, but Deng and Wang 2023 have considered them to be copper efflux transporters. They are small proteins of about 70 - 80 aas in length with an N-terminal region that is moderately hydrophobic (may be an N-terminal TMS) and a C-terminal region that is more hydrophilic. The Atx1 proteins are homologous to the N-terminal regulatory regions of copper P-type ATPases (TC# 3.A.3.5) which are thought to play a copper binding function, but not to be the actual transporter region of the ATPases. This same region seems to be homologous to mercuric ion binding proteins/transporters (see TC#s 1.A.72.3.1 and 1.A.72.3.4).